Organism: Latilactobacillus sakei subsp. sakei (strain 23K) (Lactobacillus sakei subsp. sakei)

Member: Formate--tetrahydrofolate ligase, gene fhs (LCA_0947), UniProt Q38X32, EC 6.3.4.3
  (6S)-5,6,7,8-tetrahydrofolate + formate + ATP = (6R)-10-formyltetrahydrofolate + ADP + phosphate [RHEA:20221]
  Evidence for the pathway: by sequence model
Member: Bifunctional protein FolD, gene folD (LCA_0676), UniProt Q38XU9, EC 1.5.1.5, 3.5.4.9
  (6R)-5,10-methylene-5,6,7,8-tetrahydrofolate + NADP(+) = (6R)-5,10-methenyltetrahydrofolate + NADPH [RHEA:22812]
  (6R)-5,10-methenyltetrahydrofolate + H2O = (6R)-10-formyltetrahydrofolate + H(+) [RHEA:23700]
  Function: Catalyzes the oxidation of 5,10-methylenetetrahydrofolate to 5,10-methenyltetrahydrofolate and then the hydrolysis of 5,10-methenyltetrahydrofolate to 10-formyltetrahydrofolate.
  Evidence for the pathway: by sequence model
Member: Serine hydroxymethyltransferase, gene glyA (LCA_1134), UniProt Q38WJ7, EC 2.1.2.1
  (6R)-5,10-methylene-5,6,7,8-tetrahydrofolate + glycine + H2O = (6S)-5,6,7,8-tetrahydrofolate + L-serine [RHEA:15481]
  Cofactors: pyridoxal 5'-phosphate
  Location: Cytoplasm
  Evidence for the pathway: by sequence model

Pathway: tetrahydrofolate interconversion (one-carbon metabolism) in Latilactobacillus sakei subsp. sakei (strain 23K) (Lactobacillus sakei subsp. sakei).
